SCF(COI1) ubiquitin ligase complex, variant CUL2-RBX1A-SKP1A
Organism: Arabidopsis thaliana
Complex Portal accession: CPX-1471
Also called: CRL1 complex; Cullin-RING Ligase 1 complex; Cullin-RING ubiquitin Ligase 1 complex; Cullin-Really Interesting New Gene E3 Ligase 1; Cullin-RING E3 ubiquitin ligase 1; SCF-COI1 ubiquitin-ligase complex
Assembly: Heterotetramer

SCF(COI1) is a member of the SCF (Skp1-Cullin-F-box) E3 ubiquitin ligase family, which catalyse the last step of ubiquitination cascade, promoting transfer of ubiquitin from an E2 enzyme to form a covalent bond with a substrate lysine. It perceives jasmonate signal and degrades Jasmonate ZIM Domain (JAZ) proteins, which repress the transcription factor MYC2 (Q39204) that binds to cis-acting elements of jasmonate response genes.

Properties: CUL2 is rigid and elongated and functions as a scaffold in the complex. SKP1A binds to the N-terminal Cullin repeat region 1 of CUL2 (CR1) and acts as an adapter recruiting the F-box protein COI1 which binds jasmonate and the substrate JAZ proteins. RBX1A binds to the C-terminal cullin-homology domain of CUL2 (CH) and recruits the E2 enzyme. N-terminal tri-helical F-box motif of COI1 binds to SKP1A via its C-terminal horseshoe-shaped solenoid domain formed by 18 tandem leucine-rich repeats (LRR). The top surface of the COI1 LRR domain has three long intra-repeat loops (loop-2, loop-12 and loop-14) that are involved in hormone and polypeptide substrate binding. The short Glu200-Val220 sequence of JAZ family protein TIFY10A (Q9LMA8) functions as the JAZ1 degron. Inositol pentakisphosphate functions as a cofactor of COI1 and potentiates jasmonate perception by the complex.

Gene Ontology: jasmonic acid mediated signaling pathway (GO:0009867); response to jasmonic acid (GO:0009753); SCF ubiquitin ligase complex (GO:0019005)

Components:
- jasmonates (CHEBI:24937), 1 copy
- zinc(2+) (CHEBI:29105), 3 copies
- COI1 (Coronatine-insensitive protein 1, UniProt O04197), 1 copy
- SKP1A (SKP1-like protein 1A, UniProt Q39255), 1 copy
- RBX1A (RING-box protein 1a, UniProt Q940X7), 1 copy
- CUL2 (Cullin-2, UniProt Q9SRZ0), 1 copy

EC: 2.3.2.27
Evidence: biological system reconstruction evidence based on inference from background scientific knowledge used in manual assertion (ECO:0005547)
References: PMID 20927106, PMID 21554755